iRC1080: TCA cycle;Oxidative phosphorylation
Organism: Chlamydomonas reinhardtii
2 reactions and 3 genes.

- Ubiquinone-8 + Succinate <-> Fumarate + Ubiquinol-8 in the mitochondria. Succinate dehydrogenase (ubiquinone), encoded by CRv4_Au5_s14_g5444_t1 and CRv4_Au5_s6_g12681_t1.
- FAD + Succinate -> FADH2 + Fumarate in the mitochondria. Succinate dehydrogenase (EC 1.3.5.1), encoded by CRv4_Au5_s1_g1377_t1.

Genes: CRv4_Au5_s14_g5444_t1, CRv4_Au5_s6_g12681_t1, CRv4_Au5_s1_g1377_t1